# GCN4 regulon (part 1 of 13)

Organism: Saccharomyces cerevisiae S288c
Source: YEASTRACT+
Targets: 6617 genes: 1210 with DNA binding evidence, 6584 with expression evidence, 1177 with both
Sign: positive means that the factor raises the gene's expression

lacZ - wt vs mutant promoter sequence (direct evidence; Dudley 1999, PMID 10101163). Strain S288c. Condition: SD medium; mid-log phase. Genes positively regulated (1):
HIS4

EMSA (direct evidence; Zaman 1999, PMID 10359673). Strain S288c. Condition: in vitro. Genes bound (1):
LPD1

Chip-on-chip (direct evidence; Harbison 2004, PMID 15343339). Strain S288c. Genes bound (27):
TRS20, MTC4, YCR023C, PRP28, PEX5, TMT1, ECM32, YIL165C, NIT1, PRM5, HIS5, SOD1, ADO1, COX17, DRS1, FRE8, RPS0B, PDR8, BOP2, DSS1, HSH155, NPR1, NOP13, BSC5, KAR9,
MET16, NUT2

Chip-on-chip (direct evidence; Harbison 2004, PMID 15343339). Strain S288c. Condition: YPD medium; mid-log phase. Genes bound (2):
ECM18, SWF1

ChIP (direct evidence; Kim 2005, PMID 16314536). Strain S288c. Condition: exposure to sulfometuron methyl. Genes bound (2):
ARG4, ARG1

Chip-on-chip (direct evidence; Ernst 2007, PMID 17224918). Strain S288c. Condition: YPD medium; mid-log phase. Genes bound (7):
ATG22, YDR112W, AHA1, MRF1, AAH1, YOR331C, MRS2

DNA footprinting (direct evidence; Jones 1991, PMID 1837329). Strain S288c. Genes bound (1):
ARO2

ChIP (direct evidence; Yoon 2009, PMID 19233144). Strain S288c. Genes bound (2):
ARG1, ARG3

ChIP (direct evidence; Joo 2009, PMID 19525417). Strain S288c. Condition: SC medium w/o histidine + 80 mM 3-amino-1,2,4-triazole. Genes bound (1):
HIS3

lacZ - wt vs mutant promoter sequence (direct evidence; Joo 2009, PMID 19853675). Strain S288c. Condition: SC medium; mid-log phase. Genes positively regulated (1):
RPS3

ChIP (direct evidence; Goh 2010, PMID 20098497). Strain S288c. Condition: in vitro. Genes bound (13):
YBR113W, LYS2, GGC1, GLT1, SWF1, YDR341C, CAN1, HOM3, ARG4, ILV5, GPD2, RAX1, SIP4

ChIP (direct evidence; Goh 2010, PMID 20098497). Strain S288c. Genes bound (17):
ARO4, HIS1, MOT2, VTC1, PTC2, YBP2, DED81, YAP1801, BNA1, CPA2, ATP7, ARG7, MET22, ORT1, MCT1, KRE5, QDR3

Northern blot - wt vs mutant promoter sequence (direct evidence; Hong 2011, PMID 20625780). Strain S288c. Condition: arginine starvation. Genes positively regulated (1):
ARG1

ChIP (direct evidence; Knutson 2011, PMID 21149579). Strain S288c. Condition: Galactose. Genes bound (1):
HIS4

ChIP (direct evidence; Joo 2011, PMID 21183953). Strain S288c. Condition: 3-aminotriazole. Genes bound (7):
HIS4, PGK1, ADE3, RPS3, HIS3, RPL19B, RPS11B

ChIP (direct evidence; Hernández 2011, PMID 21184740). Strain S288c. Condition: 3-aminotriazole. Genes bound (5):
HIS4, GDH2, DAL1, DAL5, HIS3

EMSA (direct evidence; Brisco 1990, PMID 2195025). Strain S288c. Genes bound (1):
LEU2

ChIP (direct evidence; Crisucci 2012, PMID 22252319). Strain S288c. Condition: YPD medium; mid-log phase. Genes bound (3):
ARO4, ARG1, ARG3

ChIP (direct evidence; Albrecht 2012, PMID 22252320). Strain S288c. Condition: YPD medium; mid-log phase. Genes bound (1):
HIS7

ChIP (direct evidence; Ott 2012, PMID 22252321). Strain S288c. Condition: YPD medium; mid-log phase. Genes bound (1):
TRP2

ChIP (direct evidence; Mousley 2012, PMID 22341443). Strain S288c. Condition: 3-aminotriazole. Genes bound (1):
ARG1

ChIP (direct evidence; Rosonina 2012, PMID 22345516). Strain S288c. Condition: aa starvation (Ile and Val). Genes bound (1):
ARG1

ChIP (direct evidence; Miles 2012, PMID 22345517). Strain S288c. Condition: aa starvation (Ile and Val). Genes bound (1):
CPA2

ChIP (direct evidence; Wang 2015, PMID 25922832). Strain S288c. Condition: Cells haploids and diploids; Amino acid starvation condition induced by 3-amino-1,2,4-triazole (3AT). Genes positively regulated (1):
FLO11

DNA footprinting (direct evidence; Braus 1989, PMID 2656261). Strain S288c. Condition: in vitro. Genes bound (1):
TRP4

ChIP (direct evidence; Yao 2015, PMID 26565778). Strain S288c. Condition: Cells were cultured in YPD to mid-log phase and then shifted to SD-N for autophagy induction. . Genes bound (1):
HIS5

ChIP (direct evidence; Qiu 2016, PMID 26602697). Strain S288c. Condition: Cells grown in synthetic complete medium lacking isoleucine and valine (SC-Ilv) to log-phase (OD600 = 0.6–0.8), and SM was added at 1 microg/mL for 30 min to induce Gcn4. . Genes bound (4):
HIS4, ARG4, CPA2, ARG1

EMSA (direct evidence; Yadav 2016, PMID 26979516). Strain S288c. Condition: Grown in YEPD or SD medium with YNB containing 2% glucose and kanamycin (50microg/mL). Genes negatively regulated (1):
PHM8

ChIP (direct evidence; González 2017, PMID 28912343). Strain CLA11-700. Condition: Cells grown to OD600 0.5 on MM with 2% glucose with Glutamine (biosynthetic conditions). Genes bound (2):
HIS4, BAT1

ChIP (direct evidence; González 2017, PMID 28912343). Strain CLA11-700. Condition: Cells grown to OD600 0.5 on MM with 2% glucose with VIL (valine plus isoleucine plus leucine) (catabolic conditions). Genes bound (1):
HIS4

ChIP (direct evidence; González 2017, PMID 28912343). Strain CLA11-700. Condition: Cells grown to OD600 0.5 on MM with 2% glucose with GABA. Genes bound (2):
HIS4, BAT1

ChIP (direct evidence; González 2017, PMID 28912343). Strain CLA11-700. Condition: MM medium with 2% glucose with valine (150 mg/liter), isoleucine (30 mg/liter) and leucine (100 mg/liter). Genes bound (1):
BAT1

DNA footprinting (direct evidence; Arndt 1986, PMID 3464968). Strain S288c. Condition: in vitro. Genes bound (4):
HIS4, ILV1, ILV2, HIS3

ChIP (direct evidence; PMID 37099808). Strain 288c. Condition: YNB medium. Genes bound (1):
GLN3

EMSA (direct evidence; Hope 1985, PMID 3907851). Strain S288c. Condition: in vitro. Genes bound (1):
HIS3

ChIP (direct evidence; PMID 39138175). Strain BY4742. Condition: SF medium (sulfur starvation). Genes bound (5):
ATG9, ATG1, ATG41, MET16, ATG8

DNA footprinting (direct evidence; Melcher 1995, PMID 7553933). Strain S288c. Condition: in vitro. Genes bound (1):
SER1

EMSA (direct evidence; Springer 1996, PMID 8939895). Strain S288c. Condition: in vitro. Genes bound (1):
HIS7

Chip-on-chip (direct evidence; Lee 2002, PMID 12399584). Strain S288c. Condition: YPD medium; mid-log phase. Genes bound (122):
YBR113W, RAD16, LYS2, TEF2, MUD1, YBR144C, PYC2, ARO4, SPO23, HIS4, GGC1, MRX19, GLT1, UGA3, CPP3, ARO3, SWF1, ARO1, CSN9, YDR341C, GNP1, YDR509W, SMT3, EMI1, GRX2,
CAN1, NPR2, CIN8, HOM3, HIS1, MOT2, ARG56, VTC1, ALD5, RPS24A, PTC2, TRP2, FRS2, SEC4, EMC4, SCS3, YBP2, PKP2, ARG4, DED81, YHR020W, TRM5, PCL5, LSM12, YAP1801,
MPC2, SOL3, ACO2, URA2, BNA1, CPA2, YMR1, PXP2, NNF1, COY1, CTK1, ATP7, PUT3, ILV5, ATG33, YLR358C, ADE13, ARG7, RIM9, AEP1, KAR5, PSO2, CIN4, YMR194C-A, ICY1,
LEU4, MET4, MRP7, MET22, GPD2, ARG1, YOL057W, GPM3, YOL050C, RGS2, LEU9, INP53, TFC7, YOR111W, ORT1, MCT1, ODC2, RAX1, YOR302W, CPA1, ISW2, KRE5, TEA1, CAR1, ATH1,
VMA13, RPC40, ASN1, MET16, YAR047C, FLO1, YAR053W, ILS1, QDR3, SIP4, ARG3, TRL1, YJL086C, EXO70, PSF2, ARG2, LYS20, YJR027W, YJR028W, YJR026W, SNR45, YJR029W

Chip-on-chip (direct evidence; Harbison 2004, PMID 15343339). Strain S288c. Condition: SC medium; mid-log phase. Genes bound (187):
YMC2, CYC8, RAD16, LYS2, YBR144C, ADH5, RTC2, TOS1, YSY6, PYC2, HIS7, ARO4, SPO23, RIB5, POP4, HIS4, THR4, GGC1, ASF2, YDL196W, GLT1, UGA3, COX9, IDP1, MCH1,
LYS14, ARO3, TVP23, ARO1, HSP78, YDR341C, TRP4, PHO8, VPS60, GNP1, SMT3, RBA50, CAN1, NPR2, HVG1, GLN3, HOM3, HIS1, ARG56, ALD5, LDM1, ILV1, PTC2, TRP2, CAF16,
FRS2, GAT1, IRC7, ARO8, TPN1, STR3, ATG1, MET13, YGL118C, ARO5, PKP2, YGR067C, YGR069W, VAS1, RTS3, ADE3, FOL2, YGR269W, RIM101, ARG4, DED81, YHR020W, YHR022C, MYO1, MAS2,
THR1, YHI9, PCL5, CIA2, YAP1801, MPC2, YIL067C, VHR1, LYS1, OPT1, PEX2, ACO2, URA2, RPC17, ILV3, YJR018W, BNA1, CPA2, YMR1, PXP2, NNF1, RPS4A, YJR146W, HMS2, TRP3,
APE1, ATP7, PUT3, PCK1, SPO75, ORC3, MLO50, YLR152C, ILV5, ATG33, LEU3, ATR1, WAR1, STB4, ARG7, RIM9, SNO1, SNZ1, GID8, GAT2, MRPS17, GCV2, ICY1, SKP2, STB1,
NAR1, LAP3, CPT1, NRK1, ESBP6, NAF1, LEU4, MET4, AQR1, IDH1, NCE103, MRP7, HRB1, LYS9, ARG8, MCH4, MET22, ARG1, LEU9, ORT1, MRM1, HIS3, YOR203W, DED1, MCT1,
ODC2, YOR302W, CPA1, TEA1, SAM4, YPL264C, YAH1, ATG41, GIP3, ISU1, CAR1, IRC16, YPR039W, TIP41, YMC1, RPC40, DBF20, ASN1, ATG13, RTG3, SFT2, ILS1, COR1, YBL044W, ECM13,
QDR3, ZTA1, FMP23, BAP2, ARG3, PSF2, ARG2, LYS20, YJR027W, YJR028W, YJR026W, YJR029W

Chip-on-chip (direct evidence; Workman 2006, PMID 16709784). Strain S288c. Genes bound (43):
KTA1, RSA4, GLT1, UGA3, GPM2, TRM1, ARO1, CAN1, NPR2, GLC3, HOM3, HIS1, ARG56, GPG1, ARO5, ARG4, PCL5, RPA34, BNA1, CPA2, YMR1, PXP2, NNF1, ATP7, PUT3,
NCW2, ILV5, ATG33, ARG7, RIM9, HFD1, YMR196W, GAD1, TRM11, MET22, GPM3, LEU9, TFC7, DSE3, TEA1, ATG41, NOG1, ARG3

Chip-on-chip (direct evidence; Ernst 2007, PMID 17224918). Strain S288c. Condition: Methylmethane sulfonate stress. Genes bound (239):
YMC2, CYC8, RAD16, LYS2, YBR144C, ADH5, TOS1, YSY6, YBR197C, PYC2, HIS7, ARO4, SPO23, TRS20, MTC4, RIB5, POP4, HIS4, THR4, GGC1, MRX19, GLT1, UGA3, MSH5, COX9,
IDP1, RTK1, YDR010C, SNQ2, LYS14, ARO3, RAD55, TVP23, ARO1, VHS1, HSP78, YDR341C, TRP4, PHO8, VPS60, YDR491C, MZM1, GNP1, SMT3, RBA50, HSP31, CAN1, NPR2, VMA8, GLY1,
YEL045C, IES6, MNN1, HVG1, YER039C-A, GLN3, HOM3, HIS1, VHR2, ARG56, ALD5, PTC2, TRP2, TMT1, ECM32, TOG1, PUG1, CAF16, FRS2, GAT1, IGD1, MET10, IRC7, RTG2, MTO1,
ADE57, VID30, ARO8, STR3, ATG1, MET13, YGL118C, ARO5, TRP5, YGL024W, LEU1, YGR050C, VAS1, ASK10, ASN2, RTS3, TYS1, TFG1, TDH3, ADE3, FOL2, YGR269W, RIM101, ARG4, DED81,
YHR020W, MAS2, THR1, PCL5, CIA2, YAP1801, MPC2, YIL165C, NIT1, PRM5, HIS5, VHR1, GPP1, MET28, YAP5, LYS1, OPT1, PEX2, ACO2, URA2, ILV3, YJR018W, BNA1, VPS55, SOD1,
ADO1, CPA2, YMR1, PXP2, NNF1, RPS4A, YJR146W, HMS2, TRP3, ADD66, LOS1, MCD4, FBA1, ATP7, PUT3, MRS4, YBT1, ISA1, AAT2, RAD5, YLR152C, PDR8, BOP2, TMA10, TAL1,
ILV5, ATG33, LEU3, ATR1, YML108W, ARG7, RIM9, GID8, YMR135W-A, GAT2, MRPS17, GCV2, HOR7, SKP2, STB1, ORC5, NAR1, LAP3, MRPL19, YNL184C, CPT1, NRK1, ESBP6, NAF1, LEU4,
MET4, AQR1, IDH1, NCE103, MRP7, HRB1, NRM1, LYS9, BSC5, ARG8, MCH4, MET22, ARG1, WHI2, LEU9, ORT1, MRM1, HIS3, YOR203W, DED1, WTM1, YOR302W, CPA1, TEA1, SAM4,
KAR9, YPL264C, YAH1, ATG41, GIP3, ISU1, CAR1, SSU1, ALD6, IRC16, YPR039W, TIP41, RPC40, DBF20, ASN1, MET16, NUT2, GEM1, RTG3, SFT2, ILS1, COR1, YBL044W, ECM13, QDR3,
ZTA1, FMP23, YRO2, MUM2, BAP2, YBR085C-A, ARG3, PSF2, ARG2, LYS20, YJR027W, YJR028W, YJR026W, YJR029W

ChIP-seq (direct evidence; Mittal 2017, PMID 28878244). Strain BY4741. Condition: Cells grown on YPD and collected in mid-log phase at OD600 of 0.4-0.8. Genes bound (150):
YMC2, ADH5, RTC2, YSW1, SSE2, PYC2, ABD1, HIS7, HIS4, ILV6, THR4, GDH2, GGC1, VAM6, GPR1, RTK1, SNQ2, LYS14, RSM10, BAP3, TFB5, ARP10, YDR109C, ARO1, PEX7,
HOM2, AMD2, VHS1, HSP78, YDR341C, TRP4, ATO3, RPN9, TLG1, RIB3, SPG3, HSP31, DLD3, TIM9, MNN1, YAT2, HOM3, HIS1, VHR2, RGI1, ARG56, ALD5, RPS24A, YFL064C, CAF16,
PRE4, IRC7, SHE10, SDT1, VAM7, STR3, ATG1, MET13, ARO5, MPS2, TRP5, LEU1, VHT1, YGR067C, ASK10, ASN2, VSB1, TDH3, YPP1, MGA1, RPL14B, ARG4, PCL5, HIS5, YIL067C,
LYS1, PIR5, URA2, MHO1, ILV3, SSC1, YJR154W, SRY1, PIR1, AAT1, VPS24, ECM9, UTH1, MRS4, PCK1, YCT1, YBT1, UBI4, PRP19, ISA1, IZH3, AAT2, YLR462W, YML133C, ATR1,
RPM2, WAR1, SPO20, STB4, SPG4, HOR7, URA10, DSS1, YRF1-6, EMW1, KEX2, PDR16, RHO5, INP52, AQR1, NRM1, BSC5, ARG8, MCH4, HST1, MET22, ARG1, DDR2, MDM38, DIA2,
ORT1, HIS3, DED1, MUM3, TEA1, TYE7, FEX2, SAM3, YPL264C, ATG41, PNG1, SSU1, SRL4, RPC40, ATS1, YAT1, GAL7, QDR3, BAP2, YBR085C-A, ARG3, LYS21, YLR361C-A, YOL166W-A, SPO24

ChIP-seq (direct evidence; Rawal 2018, PMID 29628310). Strain BY4741. Condition: Cells cultured in synthetic complete medium lacking isoleucine and valine (SC-Ilv) to log-phase (OD600=0.6-0.8) supplemented with SM at 1 microg/mL for 25 min to induce Gcn4 synthesis. Genes bound (279):
YAL064W, YMC2, RAD16, LYS2, ADH5, RTC2, TYR1, PYC2, ROT2, HIS7, ARO4, SPO23, MTC4, RIB5, POP4, HIS4, ILV6, THR4, HBT1, FMP45, RRI1, GGC1, AIT1, GLT1, UGA3,
QRI7, COX9, IDP1, MCH1, GPR1, RTK1, GPD1, SNQ2, LYS14, ARO3, SED1, VPS41, ARP10, ARO1, HOM2, AMD2, PEX5, VHS1, HSP78, YDR341C, TRP4, CTS2, ARO10, SNX41, ECM11,
YDR476C, SNF1, PHO8, RIB3, SPG3, SNA2, CAB1, DLD3, CAN1, GLY1, YAT2, PHM8, YER039C-A, GLN3, HOM3, PIC2, HIS1, PET117, CEM1, ICL1, ARG56, ALD5, TRP2, TMT1, CAF16,
GYP8, GAT1, LPD1, HIS2, DUG1, CNN1, IRC7, SAP4, SDT1, ARO8, STR3, MND1, ATG1, ARO2, MET13, ARO5, TOS8, PKP2, AGA2, TRP5, LEU1, ERV1, VHT1, YGR067C, PDC6,
CTT1, ASK10, CLD1, RTS3, PDX1, SNG1, ADE3, FOL2, YOR1, RIM101, STP2, YSC84, ARG4, MAS2, YHI9, PCL5, CIA2, YAP1801, MPC2, NVJ1, BAT1, VTH1, NIT1, VPR1, PRM5,
HIS5, COX5B, LYS12, YIL092W, RGI2, VHR1, IST3, MET28, YAP5, LYS1, VTH2, PEX2, ACO2, MHO1, ILV3, BNA1, RAD26, TAH11, CPA2, YMR1, PXP2, STR2, MNS1, SRY1, TRP3,
PIR3, PMU1, APN1, MIF2, YKL033W-A, SKA1, GLG1, PCK1, HSU1, YBT1, ISA1, PAU17, AAT2, RAD5, ZRT2, YLR152C, UPS1, PDR8, BOP2, TMA10, ILV5, ATG33, LEU3, ATR1, WAR1,
SPO20, STB4, ARG7, RIM9, SOV1, SNO1, SNZ1, SHH3, ADE17, GID8, GAT2, DDR48, GCV2, YMR194C-A, ICY1, YMR196W, GAD1, HOR7, URA10, DSS1, SKP2, LAP3, URE2, POP1, ADE12,
NPR1, RHO5, YNL179C, NRK1, ESBP6, NAF1, YNL115C, LEU4, MET4, IDH1, NCE103, HRB1, SOL1, LYS9, BIO5, BIO4, BIO3, BSC5, PDR18, ARG8, MCH4, MSB4, SPO21, MET22, ARG1,
IRC23, CRC1, LEU9, ORT1, DCS2, GSP2, YOR186W, MRM1, HIS3, MCT1, ODC2, YOR289W, TEA1, SAM4, MDL2, KAR9, YPL264C, ATG41, POS5, ISU1, PEX25, SSU1, SRL4, NCR1, AGC1,
YMC1, DBF20, ASN1, MET16, ATG13, GEM1, DRS2, SYN8, YAR064W, RTG3, SFT2, ILS1, ECM13, RIB1, PDX3, QDR3, ZTA1, FMP23, BAP2, YBR085C-A, ARG3, PSF2, ARG2, LYS20, YIL082W-A,
LYS21, SPO24, AAP1, YGR161W-C

ChIP-exo (direct evidence; Holland 2019, PMID 30976803). Strain CEN.PK 113-5D. Condition: Cells were cultivated in chemostats in anaerobic glucose limited medium with a dilution rate of 0.1 h-1 at 30.C. Samples were collected after steady state was achieved for 48-60 h. Genes bound (421):
YMC2, LYS2, VMA2, ADH5, RTC2, TOS1, YSY6, ECM31, YBR197C, MCM7, COS111, PYC2, HIS7, ARO4, TRS20, MTC4, RIB5, CTP1, SUL1, HIS4, AGP1, ILV6, CIT2, YCR023C, THR4,
FIG2, MPH2, HEM3, GGC1, ASF2, SEC31, GLT1, UGA3, COX9, IDP1, MCH1, SIT4, SNQ2, LYS14, ARO3, RSM10, UBC5, RAD55, BMH2, INO2, ARO1, HOM2, SND1, CCT6, RTN1,
LYS4, PRP28, PEX5, VHS1, HSP78, MTH1, YDR341C, HXT7, HXT6, TRR1, TRP4, ATO3, ADE8, SIZ1, PHO8, RIB3, PKH1, IZH1, MZM1, ITR1, SMT3, SNA2, RBA50, APA2, CAB1,
HSP31, DLD3, CAN1, NPR2, VMA8, GLY1, HOM3, HIS1, VHR2, ARG56, ALD5, PTC2, TRP2, MET6, IES5, TMT1, LAM5, ACT1, CAF16, GYP8, STE2, GAT1, LPD1, SMX2, MDJ1,
FAR7, HIS2, MET10, QCR6, CDC26, KGD4, ZRT1, RTG2, MTO1, ADE57, SAP4, SDT1, MDM34, KIP3, ARO8, TPN1, STR3, ATG1, SUT1, INO80, ARO2, MET13, SGF73, PKP2, SDS23,
OLE1, HEM2, AGA2, TRP5, PUF4, LEU1, ERV1, NQM1, VHT1, SLX9, TOM20, VAS1, ASK10, CLD1, COG2, ASN2, GTO1, CYS4, ATF2, OKP1, QCR9, HIP1, TDH3, ADE3, PEX21,
RAD2, TNA1, FOL2, PXR1, BIO2, RIM101, STP2, ARG4, DED81, YHR020W, MAS2, THR1, YHI9, PCL5, NAM8, CIA2, YAP1801, MPC2, BAT1, NIT1, RPI1, HIS5, XBP1, LYS12, RSM25,
AIR1, THS1, SER33, RPS24B, VHR1, GPP1, CST6, YKE4, TIM44, HIS6, FAF1, TIR3, IST3, MET28, YAP5, LYS1, OPT1, PEX2, ACO2, URA2, PRM10, ILV3, BNA1, SOD1, ADO1,
CPA2, YMR1, PXP2, NNF1, MET5, HMS2, TRP3, ADD66, LOS1, PIR1, SDH1, AVT3, PGM1, OAC1, RAD27, ABF1, KTI12, APE1, VMA5, STB6, MSN4, FBA1, OAR1, MAE1, URA6,
ATP7, PUT3, YPT52, SHB17, UIP5, CCP1, GPT2, BET3, MET1, SIS2, ECM4, PCK1, UBP11, BAS1, YCT1, YBT1, ISA1, IZH3, AAT2, RPL15A, MNL2, SHM2, ZRT2, ACS2, UPS2,
YLR179C, ATG38, ECM22, SSP120, HAP1, EXG1, MET17, TMA10, TAL1, ILV5, LEU3, ATR1, ARG81, TAF13, RPM2, UFO1, WAR1, STB4, ARA2, ARG80, ARG7, RIM9, SNZ1, ILV2, GID8,
MRPS17, GCV2, ICY1, CLN1, ERG2, TOM40, RRP5, ZRC1, RSN1, ADE4, YME2, FET4, SKP2, ERG24, PRM1, MET2, LYP1, ORC5, NAR1, LAP3, KEX2, PDR16, URE2, JJJ1, POP1,
ADE12, YCK2, GIM3, CPT1, NRK1, DMA2, LEU4, MET4, APP1, SNN1, IMP4, SUN4, AQR1, IDH1, NCE103, HHT2, HHF2, HRB1, NRM1, ACC1, TIM23, LYS9, BSC5, ENB1, ARG8,
PFK27, MDH2, TRM13, MCH4, MET22, MAM3, GPD2, ARG1, MDM38, DIS3, TAT2, CIN5, HMS1, IRC23, ETT1, LEU9, ADE2, ORT1, RPS30B, SER1, IES4, MRM1, HIS3, ODC2, MCP1,
WTM2, WTM1, CPA1, SFG1, FAA1, HSH49, PRO2, FRT1, MYO2, TEA1, MRS6, GDH1, SAM3, SAM4, ATG41, NIP7, POS5, CUP9, CDC60, KES1, POC4, GIP3, ISU1, CAR1, SSU1,
RGL1, ALD6, SUR1, CIT3, AIM45, HAA1, SUT2, GLN1, YMC1, RPC40, DBF20, NAT3, RPS23B, ASN1, NCE102, MET16, NUT2, ATG13, CLN3, PSK1, SSA1, EFB1, BUD14, ADE1, YAT1,
RTG3, SFT2, ILS1, COR1, ECM13, YBL029C-A, ACH1, DSF2, PDX3, QDR3, ZTA1, BAP2, TEC1, ARG3, PRY1, PSF2, ARG2, LYS20, LYS21, SPO24, AAP1

ChIP-exo (direct evidence; Holland 2019, PMID 30976803). Strain CEN.PK 113-5D. Condition: Cells were cultivated in chemostats in ethanol limited medium with a dilution rate of 0.1 h-1 at 30.C. Samples were collected after steady state was achieved for 48-60 h. Genes bound (454):
YMC2, LYS2, VMA2, ADH5, RTC2, AMN1, TOS1, YSY6, YBR197C, MCM7, COS111, PYC2, HIS7, ARO4, TRS20, MTC4, RIB5, SUL1, PHO89, HIS4, ILV6, CIT2, ADY2, YCR023C, BPH1,
THR4, FIG2, MPH2, HEM3, GGC1, ASF2, SEC31, GLT1, UGA3, NDE2, COX9, IDP1, MCH1, SIT4, RTK1, SNQ2, MRH1, LYS14, ARO3, RSM10, UBC5, RAD55, BMH2, INO2, ARO1,
HPR1, HOM2, SND1, CCT6, ADR1, RTN1, LYS4, PRP28, PEX5, VHS1, RKM4, HSP78, MTH1, GIC2, TFB1, YDR341C, HXT7, HXT6, TRR1, TRP4, ATO3, PHO8, RIB3, PKH1, IZH1,
MZM1, SMT3, SNA2, RBA50, APA2, CAB1, HSP31, DLD3, CAN1, NPR2, VMA8, GLY1, YAT2, HVG1, GLN3, HOM3, HIS1, FCY2, VHR2, ICL1, ARG56, ALD5, ILV1, PTC2, TRP2,
MET6, IES5, ADK2, TMT1, LAM5, AGX1, CAF16, GAT1, LPD1, SMX2, MDJ1, FAR7, HIS2, MET10, CDC26, KGD4, ZRT1, SAP4, SDT1, ARO8, TPN1, STR3, ATG1, SUT1, LYS5,
PEX14, INO80, ARO2, MET13, SGF73, PYC1, PKP2, SDS23, OLE1, HEM2, TRP5, PUF4, LEU1, ERV1, NQM1, ADE6, SLX9, TOM20, VAS1, CLD1, MEP1, ASN2, GTO1, CYS4, OKP1,
QCR9, HIP1, TDH3, SNG1, YPP1, ADE3, PEX21, YAP1802, MPC3, FOL2, PXR1, BIO2, RIM101, DUR3, STP2, ARG4, DED81, YHR020W, MYO1, MAS2, THR1, YHI9, INM1, PCL5, NAM8,
HXT5, CIA2, YAP1801, MPC2, BAT1, NIT1, RPI1, HIS5, XBP1, LYS12, RSM25, AIR1, THS1, SER33, VHR1, GPP1, YKE4, TIM44, HIS6, FAF1, TIR3, MET28, YAP5, LYS1, OPT1,
PEX2, ACO2, URA2, PRM10, RPC17, ILV3, BNA1, SFC1, SOD1, ADO1, CPA2, YMR1, PXP2, NNF1, STR2, MNS1, MET5, HMS2, JEN1, TRP3, ADD66, LOS1, FAT3, PIR1, SDH1,
AVT3, PGM1, OAC1, APN1, RAD27, ABF1, KTI12, APE1, VMA5, STB6, FBA1, OAR1, ASK1, SFK1, MAE1, URA6, ATP7, PUT3, YPT52, YKR041W, SHB17, UIP5, GLG1, CCP1, GPT2,
BET3, MET1, SIS2, ECM4, PCK1, UBP11, BAS1, YCT1, AQY2, YBT1, ISA1, DPS1, IZH3, AAT2, RAD5, MNL2, SHM2, BUD20, RPL10, ACS2, UPS2, YLR179C, UPS1, ATG38, ECM22,
SSP120, HAP1, EXG1, MET17, CDC25, TMA10, TAL1, ILV5, LEU3, ATR1, ARG81, TAF13, VPS9, RPM2, UFO1, WAR1, CAT2, STB4, ARA2, ARG80, ARG7, RIM9, ADH3, SNZ1, SPG4,
ILV2, ADE17, GID8, MSS11, MRPS17, GCV2, ICY1, ERG2, TOM40, RRP5, TRI1, ZRC1, HOR7, RSN1, DSS1, HSH155, YME2, SKP2, LYP1, NRD1, NAR1, LAP3, KEX2, PDR16, URE2,
POP1, ADE12, YCK2, GIM3, MEP2, CPT1, NRK1, DCP2, MLS1, LEU4, MET4, SNN1, IMP4, SUN4, AQR1, COX5A, IDH1, NCE103, HHT2, HHF2, HRB1, NRM1, ACC1, TIM23, LYS9,
BIO4, BSC5, ENB1, ARG8, MDH2, TRM13, MCH4, PHM7, MET22, MAM3, GPD2, ARG1, MDM38, DIS3, TAT2, CIN5, WHI2, IRC23, RKI1, CRC1, RAS1, LEU9, ADE2, ORT1, RPS30B,
SER1, IES4, MRM1, HIS3, ODC2, MCP1, WTM2, WTM1, DFR1, CPA1, COT1, FAA1, HSH49, PRO2, TEA1, PIP2, MRS6, ALD4, GDH1, SAM3, SAM4, YAH1, ATG41, NIP7, POS5,
CUP9, CDC60, GIP3, ISU1, CAR1, SSU1, RGL1, ALD6, PDR12, SUR1, SKS1, CIT3, AIM45, HAA1, SUT2, CCL1, ATH1, GLN1, YMC1, DBF20, ASN1, NCE102, MET16, NUT2, ATG13,
ACS1, FLC2, GCV3, SSA1, EFB1, BUD14, ADE1, YAT1, RTG3, SFT2, ECM21, ILS1, COR1, ECM13, YBL029C-A, ACH1, PDX3, QDR3, ZTA1, TEC1, SIP4, ARG3, PRY1, PSF2, ARG2,
LYS20, LYS21, SPO24, AAP1

ChIP-exo (direct evidence; Holland 2019, PMID 30976803). Strain CEN.PK 113-5D. Condition: Cells were cultivated in chemostats in respiratory glucose limited medium with a dilution rate of 0.1 h-1 at 30.C. Samples were collected after steady state was achieved for 48-60 h. Genes bound (733):
YMC2, VID24, SND3, LYS2, VMA2, ADH5, RTC2, ICS2, AMN1, TOS1, YSY6, ECM31, EHT1, GDT1, YBR197C, MCM7, COS111, PYC2, HIS7, ARO4, TRS20, MTC4, RIB5, SUL1, PHO89,
CHA1, VAC17, PDI1, GLK1, HIS4, ILV6, CIT2, ADY2, ADP1, PGK1, YCR023C, PMP1, BPH1, THR4, FIG2, MPH2, FMP45, PRR2, HEM3, RTN2, GGC1, ASF2, SEC31, AIR2, GLT1,
UGA3, RGT2, NDE2, YET3, BDF2, COX9, IDP1, MCH1, KNH1, SIT4, RTK1, SNQ2, DAD1, PST2, MRH1, LYS14, ARO3, RSM10, NRG1, UBC5, TPS2, RAD55, SED1, UBC13, BMH2,
INO2, ARO1, HPR1, HOM2, SUP35, SND1, CCT6, AHA1, RTN1, LYS4, AMD2, PRP28, PEX5, VHS1, RKM4, HSP78, YAP6, MTH1, GIC2, TFB1, YDR341C, HXT7, HXT6, TRR1, TRP4,
SEM1, ATO3, SAC7, UBA2, ADE8, SIZ1, TSA2, SNF1, PHO8, RIB3, PKH1, IZH1, MZM1, ITR1, SAM2, PSP1, SMT3, SNA2, RBA50, APA2, CAB1, HSP31, DLD3, CAN1, NPR2,
VMA8, GLY1, UTR2, ANP1, HYP2, YAT2, HVG1, GLN3, HOM3, HIS1, FCY2, HMF1, PET117, CEM1, GPP2, VHR2, ICL1, ARG56, ALD5, ILV1, PTC2, TRP2, MET6, IES5, SHC1,
TMT1, FMP32, LAM5, ACT1, RPL22B, AGX1, CAF16, GAT1, LPD1, SMX2, MDJ1, SAD1, FAR7, IGD1, HIS2, MET10, QCR6, PHO4, CDC26, KGD4, ZRT1, MTO1, ADE57, SAP4, SDT1,
MDM34, KIP3, ARO8, TPN1, STR3, ATG1, SUT1, LYS5, PEX14, INO80, ARO2, MET13, HSF1, SGF73, PYC1, PKP2, SDS23, OLE1, RNA15, DST1, HEM2, PNC1, TRP5, PGD1, PUF4,
PDR1, ERG4, LEU1, PMA1, ERV1, NQM1, YGR054W, ERG25, ADE6, VHT1, SLX9, TOM20, PIL1, CTT1, VAS1, ASK10, CLD1, MEP1, ASN2, ECL1, GTO1, CYS4, ATF2, RNR4, QCR9,
TYS1, TFG1, HGH1, CRH1, HIP1, TDH3, PDX1, FYV8, SNG1, YPP1, PCT1, YCH1, ADE3, PEX21, YAP1802, MPC3, TNA1, MES1, FOL2, PXR1, BIO2, MAL13, MUP3, RIM101, RIM4,
DUR3, RPS20, LAG1, HSE1, STP2, ERG11, ARG4, DED81, YHR020W, MYO1, MAS2, THR1, DAP2, YHI9, INM1, PCL5, NAM8, GAR1, HXT1, HXT5, CIA2, SPS100, YAP1801, MPC2, ROF1,
NVJ1, RPS4B, MNL1, BAT1, NIT1, RPI1, PRM5, HIS5, XBP1, LYS12, RSM25, AIR1, THS1, SER33, VHR1, GPP1, MMF1, PCL7, SYG1, MET30, CST6, CKA1, SSM4, YKE4, TIM44,
HIS6, FAF1, TIR3, CFD1, IST3, MET28, YAP5, LYS1, OPT1, PEX2, ACO2, YAK1, RPB4, MRS3, URA2, PRM10, GSH1, LSB6, RPC17, MET3, ILV3, ESS1, BNA1, CYC1, JSN1,
BUD4, SFC1, SOD1, ADO1, CPA2, YMR1, PXP2, NNF1, IBA57, STR2, MNS1, MET5, HMS2, JEN1, TRP3, UBA1, ADD66, LOS1, ACP1, DPH2, FAT3, MTR2, SPE1, FAS1, PIR1,
ELF1, SDH1, AVT3, PMU1, PGM1, SSH4, OAC1, APN1, RAD27, ABF1, KTI12, HAP4, AAT1, APE1, CWP1, CAB3, VMA5, STB6, MSN4, BLI1, FBA1, OAR1, ASK1, SFK1, IXR1,
MAE1, URA6, ATP7, PUT3, YPT52, MIC60, SHB17, UIP5, MRS4, GLG1, CCP1, GPT2, BET3, MET1, SIS2, ECM4, PCK1, UBP11, BAS1, YCT1, AQY2, YBT1, RPL8B, UBI4, GPI13,
FRA1, ISA1, KNS1, DPS1, IZH3, AAT2, RPL15A, RAD5, MNL2, SHM2, BUD20, RPL10, SUL2, YLR108C, AHP1, ZRT2, ACS2, MAS1, SHH4, UPS2, IDP2, YLR179C, ATG26, MMR1, UPS1,
ATG38, CCC1, ECM22, BNA5, YEF3, SSP120, HAP1, COQ11, GSP1, YHC1, ECM38, EXG1, MET17, CDC25, TMA10, NMA1, FKS1, TAL1, ILV5, REH1, RPS29A, STE23, PUN1, VPS36, LEU3,
ERO1, PHO84, GTR1, ATR1, ARG81, TAF13, VPS9, RPM2, UFO1, WAR1, SUR7, CAT2, YOX1, YML6, RPS17A, ERG6, YAP1, GLO1, SEC59, STB4, FMS1, MSN2, ARA2, ARG80, AAC1,
FET3, ARG7, RIM9, MOT3, ADH3, SNZ1, SPG4, ILV2, ADE17, GID8, DDR48, MRPS17, GCV2, ICY1, ERG2, TOM40, SKY1, GUA1, RRP5, TRI1, CUS1, YHM2, ZRC1, COA6, HOR7,
RSN1, DSS1, HSH155, TDA1, ADE4, YME2, ADH6, FET4, EGT2, SKP2, ERG24, PRM1, CAF120, MET2, LYP1, ORC5, NRD1, NAR1, LAP3, KEX2, PDR16, URE2, JJJ1, POP1, ADE12,
YNL194C, NPR1, NOP13, YCK2, GIM3, MEP2, YNL134C, CPT1, NRK1, ESBP6, DCP2, MLS1, DMA2, LEU4, MET4, OCA1, RAS2, RPS7B, APP1, SNN1, EOS1, IMP4, TOM7, SUN4, AQR1,
OCA2, COX5A, IDH1, NCE103, HHT2, HHF2, FAP1, HRB1, NRM1, PHO91, ACC1, TIM23, LYS9, BIO4, BSC5, BDS1, ENB1, ARG8, PFK27, MDH2, TRM13, MCH4, PTH4, SKM1, MDY2,
SHR5, YPQ1, PHM7, IRA2, MET22, MAM3, GPD2, ARG1, DDR2, MDM38, DIS3, TAT2, PLB3, STI1, CIN5, HMS1, WHI2, IRC23, ETT1, RKI1, CRC1, LEU9, AZF1, GCY1, ADE2,
ORT1, IDH2, PDR5, GAC1, RPS30B, SER1, GSP2, IES4, THI72, MRM1, HIS3, ODC2, MCP1, WTM2, WTM1, DFR1, CPA1, MCH5, SLY41, DGK1, SFG1, FAA1, HSH49, PRO2, FRT1,
MYO2, ALA1, KRE5, TEA1, CIR2, PIP2, MRS6, ALD4, GDH1, SAM3, SAM4, YAH1, ATG41, USV1, NIP7, POS5, CUP9, CDC60, KES1, POC4, RPL33A, GIP3, ISU1, IDI1, HOS3,
CAR1, SSU1, RLM1, RGL1, ALD6, PDR12, SUR1, LGE1, DIG1, CAM1, PMA2, SKS1, CIT3, AIM45, HAA1, SUT2, RPA135, CCL1, ATH1, YOP1, HTS1, ARP7, GLN1, TAH18, YMC1,
ROX1, TKL1, RPC40, DBF20, ANT1, SCD6, NAT3, RPS23B, ASN1, NCE102, TPO3, KRE6, MET16, NUT2, ATG13, ACS1, FLC2, GCV3, CLN3, CDC19, PSK1, SSA1, EFB1, TFC3, BUD14,
ADE1, YAT1, RTG3, SFT2, ECM21, ILS1, COR1, ECM13, RIB1, HEK2, YBL029C-A, ACH1, ECM15, DSF2, PDX3, QDR3, ZTA1, BAP2, HSP26, TEC1, SIP4, ARG3, PRY1, PSF2, ARG2,
UBX6, ECM19, CSH1, LYS20, YER053C-A, LYS21, SPO24, AAP1

ChIP-exo (direct evidence; Holland 2019, PMID 30976803). Strain CEN.PK 113-5D. Condition: Cells were cultivated in chemostats in nitrogen limited medium with a dilution rate of 0.1 h-1 at 30.C. Samples were collected after steady state was achieved for 48-60 h. Genes bound (32):
PYC2, HIS4, ILV6, GGC1, UGA3, ARO1, CAN1, HOM3, HIS1, STR3, MET13, ARG4, PCL5, NIT1, OPT1, PEX2, BNA1, CPA2, YMR1, AAT2, ILV5, ARG7, RIM9, MET22, ARG1,
ODC2, TEA1, CAR1, COR1, ECM13, ARG3, SPO24

ChIP (direct evidence; Srinivasan 2020, PMID 33378328). Strain CEN.PK. Condition: Cells cultured for 1h in MM medium (Yeast Nitrogen Base with glucose as a carbon source) + Met (2mM methionine). Genes bound (308):
FLO9, YBR103C-A, CYC8, LYS2, YBR144C, RTC2, UBS1, YBR197C, MCM7, PYC2, ARO4, RIB5, MAL33, MAL31, PAU24, YCL076W, HIS4, LEU2, NFS1, ILV6, DFP3, THR4, YCR097W-A, COS7, HEM3,
GGC1, YDL196W, UGA3, QRI7, NDE2, IDP1, MCH1, RTK1, GPD1, YDR010C, LYS14, ARO3, RAD55, ARO1, YDR149C, CTH1, HOM2, CCT6, FMN1, PEX5, HSP78, SWM1, YDR341C, HKR1, PHO8,
RIB3, IZH1, MZM1, GMC1, SMT3, RBA50, HSP31, CAN1, VMA8, YEL045C, MNN1, HOM3, HIS1, PET117, CEM1, VHR2, ARG56, ALD5, TRP2, YER091C-A, TMT1, PUG1, YER187W, YFL064C, YFL063W,
COS4, YFL051C, YFL032W, GAT1, FAR7, HIS2, IRC7, SAP4, SDT1, ARO8, STR3, ATG1, ARO2, MET13, YGL118C, TOS8, SDS23, HEM2, TRP5, ERG4, LEU1, EAT1, YGR017W, YGR050C, YGR067C,
SLX9, ASK10, ASN2, OKP1, TDH3, ADE3, FOL2, PXR1, BIO2, IMA1, YRF1-3, RIM101, RPL14B, STP2, ARG4, YHR020W, CIA2, MPC2, CDC23, ROF1, RPS4B, FLO5, IMD2, YHR217C, NIT1,
HIS5, LYS12, YIL092W, YIL067C, VHR1, YIL054W, TIM44, YIL012W, MET28, LYS1, YIR042C, PEX2, ACO2, URA2, GSH1, MHO1, MET3, ILV3, BNA1, CCT5, ARP3, ADO1, CPA2, PXP2, YJR146W,
YJR162C, YKL225W, JEN1, TRP3, ADD66, YKL162C-A, OAC1, VMA5, ASK1, YKL030W, MAE1, PUT3, YPT52, SHB17, CCP1, PCK1, GEX2, YLL065W, YLL059C, TPO1, ISA1, AAT2, YLR152C, RNH203, YLR179C,
ATG38, SSP120, YLR255C, MET17, TMA10, RPS25B, TAL1, ILV5, LEU3, YLR462W, PHO84, ATR1, UFO1, SPO20, STB4, FET3, ARG7, SNO1, YMR103C, ILV2, GID8, NDE1, MRPS17, ICY1, YMR196W,
ERG2, RRP5, ZRC1, HOR7, ATR2, ERR3, YMR326C, YNL338W, SKP2, NAR1, KEX2, URE2, ADE12, YNL179C, YCK2, AAH1, NAF1, LEU4, SNN1, IMP4, AQR1, NCE103, HHT2, FAP1, HRB1,
NRM1, LYS9, BSC5, YNR077C, ARG8, TRM13, MCH4, SPO21, HAL9, MHF1, MET22, ARG1, DIS3, HMS1, WHI2, IRC23, VHS3, CRC1, LEU9, ORT1, MDM32, SER1, ODC2, WTM1, RDL1,
YOR302W, TEA1, TYE7, MRS6, YOR387C, SAM4, KAR9, YPL264C, ATG41, POS5, CUP9, FRK1, ISU1, CAR1, HTC1, ALD6, CIT3, SUT2, YMC1, DBF20, ASN1, TDA6, MET16, ATG13, YAR075W,
SFT2, ILS1, YBL044W, ACH1, DSF2, YBR013C, QDR3, ZTA1, BAP2, SEC18, YBR085C-A, SIP4, ARG3, PSF2, YCR108C, LYS20, LYS21, YLR154C-G, YML054C-A, YOL166W-A, YOL019W-A, SPO24, YGR161W-C, YPR159C-A, FMP49,
YBL113W-A, YDR524C-A, YGL014C-A, YHL050W-A, YHR070C-A, YHR219C-A, YLL067W-A, YLL047W

ChIP-exo (direct evidence; Rossi 2021, PMID 33692541). Strain BY4741. Condition: YPD medium, 25.C. Genes bound (66):
LYS2, HIS4, BIK1, GLT1, UGA3, GAL3, SNQ2, SWF1, ARO1, GNP1, SMT3, CAN1, NPR2, GLY1, IES6, HOM3, HIS1, ARG56, ALD5, RIM15, HAC1, GAT1, STR3, MND1, SCS3,
MET13, ARG4, TRM5, PCL5, YAP1801, MPC2, RGI2, VHR1, ACO2, URA2, CPA2, YMR1, ATP7, PUT3, TPO1, ISA1, AAT2, ILV5, ARG7, GID8, ICY1, LEU4, ARG1, LEU9, RAX1,
YOR302W, CPA1, TEA1, ATG41, CAR1, VMA13, ASN1, COR1, YBL044W, QDR3, TCM62, SIP4, ARG3, LYS20, SPO24, YGR161W-C

ChIP-seq in chromatin remodeling (CR) mutants (direct evidence; PMID 35793348). Strain BY4741. Condition: SC medium + 1microg/ml sulfometuron methyl (SM) to induce amino acid starvation. Genes bound (117):
YMC2, LYS2, ADH5, RTC2, HIS7, ARO4, MTC4, RIB5, HIS4, ILV6, THR4, GGC1, UGA3, IDP1, RTK1, LYS14, ARO1, HSP78, YDR341C, TRP4, PHO8, CAN1, GLN3, HOM3, HIS1,
PET117, ICL1, ARG56, ALD5, TRP2, TMT1, CAF16, LPD1, IRC7, ARO8, STR3, ATG1, ARO2, MET13, TOS8, AGA2, TRP5, LEU1, VHT1, CTT1, FOL2, RIM101, ARG4, YHI9, PCL5,
CIA2, MPC2, BAT1, NIT1, HIS5, VHR1, LYS1, ACO2, ILV3, BNA1, CPA2, STR2, SRY1, TRP3, YKL033W-A, SKA1, GLG1, HSU1, ISA1, AAT2, YLR152C, UPS1, BOP2, TMA10, ATG33,
ATR1, WAR1, STB4, ARG7, SNZ1, GID8, ICY1, URA10, DSS1, SKP2, ADE12, NPR1, ESBP6, LEU4, NCE103, BSC5, ARG8, MCH4, MET22, ARG1, IRC23, LEU9, ORT1, HIS3, ODC2,
TEA1, SAM4, YPL264C, ATG41, ISU1, SRL4, YMC1, ASN1, MET16, ATG13, SFT2, PDX3, QDR3, FMP23, BAP2, ARG3, ARG2

ChEC-seq2 (direct evidence; PMID 37905156). Strain BY4741. Condition: Control. Genes bound (400):
YBR103C-A, YMC2, LYS2, MRPL36, YBR144C, ADH5, RTC2, TOS1, YSY6, SSE2, MCM7, PYC2, HIS7, ARO4, RIB5, POP4, SUL1, RRP7, HIS4, AGP1, SGF29, CIT2, ADP1, PGK1, YCR023C,
BPH1, THR4, GGC1, AIT1, GLT1, UGA3, EXP1, YFH1, STP4, RTK1, GPD1, SNQ2, MRH1, ARO3, ENA1, RSM10, BAP3, AIM7, RPS13, RAD55, UBC13, ARO1, YDR154C, CPR1, RPA14,
YDR157W, HOM2, SUP35, CRF1, RTN1, LYS4, VHS1, HSP78, YDR341C, HXT3, TRP4, JIP4, SNF1, PHO8, RIB3, SAM2, SPG3, GNP1, SMT3, SPS1, SNA2, RBA50, YDR535C, STL1, IRC4,
CAN1, NPR2, FRD1, GLY1, IES6, MNN1, RPN3, PRO3, YAT2, MIG3, ARB1, PHM8, HVG1, YER039C-A, GLN3, HOM3, HIS1, FCY2, VHR2, ARG56, ALD5, ICP55, YER079W, LDM1, ILV1,
SBH1, PTC2, TRP2, MET6, YER091C-A, IES5, TMT1, CAF16, FRS2, GAT1, MDJ1, VTC2, QCR6, KGD4, HXK1, IRC7, SDT1, COG1, ARO8, TPN1, STR3, INO80, ARO2, PCL10, MET13,
ARO5, SGF73, PKP2, RIM8, PNC1, VIR1, LEU1, YGR017W, ERV1, YGR050C, VHT1, SHY1, TPO2, BTN2, RTS3, TDH3, PDX1, FYV8, SNG1, YPP1, PCT1, YCH1, ADE3, ENO1, YGR273C,
CBP2, MUP3, LAG1, HSE1, RPL14B, ARG4, DED81, YHR020W, MYO1, YHI9, PAN5, PCL5, GAR1, HXT1, YHR095W, YAP1801, MPC2, NVJ1, BAT1, SOA1, NIT1, RPL16A, RPI1, HIS5, AIR1,
THS1, RGI2, VHR1, YIL055C, YIL054W, GPP1, RPL34B, MMF1, PCL7, AGE2, HIS6, FAF1, EST3, MET28, YAP5, LYS1, ACO2, ATG36, GON7, ASF1, MHO1, ILV3, YJR018W, BNA1, CPA2,

Systematic name: YEL009C
Product: amino acid starvation-responsive transcription factor GCN4
